MNXR102615: PHB synthetasa

Reaction: (3R)-3-hydroxybutanoyl-CoA + Growing PHB granule = PHB granule + CoA
Not balanced or not checked.
Compounds:
- (3R)-3-hydroxybutanoyl-CoA (MNXM1364140; chebi:57315), C25H38N7O18P3S, charge -4, SMILES C[C@@H](O)CC(=O)SCCNC(=O)CCNC(=O)[C@H](O)C(C)(C)COP(=O)([O-])OP(=O)([O-])OC[C@H]1O[C@@H](N2C=NC3=C2N=CN=C3N)[C@H](O)[C@@H]1OP(=O)([O-])[O-]
- Growing PHB granule (MNXM148273; biggM:phbg)
- PHB granule (MNXM148425; biggM:PHB)
- CoA (MNXM727276; chebi:57287), C21H32N7O16P3S, charge -4, SMILES CC(C)(COP(=O)([O-])OP(=O)([O-])OC[C@H]1O[C@@H](N2C=NC3=C2N=CN=C3N)[C@H](O)[C@@H]1OP(=O)([O-])[O-])[C@@H](O)C(=O)NCCC(=O)NCCS

The same reaction in each source database:
- BiGG PHBS_syn (PHB synthetasa): Coenzyme A + PHB granule = (R)-3-Hydroxybutyryl-CoA + Growing PHB granule
